Target: LEPROT
Organism: Homo sapiens
Identifier: O15243
Protein name: Leptin receptor gene-related protein

Regulation collected from pathway and interaction resources:
Signalling regulators without a cited paper, each activates LEPROT: LEP [KEGG]
Signalling regulators without a cited paper, each inhibits LEPROT: SOCS3 [KEGG]
AR (Androgen receptor) regulates transcription of LEPROT [HTRIdb; PMID 20610535]
Binding partners, no direction known: LEPR [DIP, Lit-BM-17; PMID 18042720]

Intercellular roles and location: intracellular, transmembrane